3,4,5,3',4',5'-hexachlorobiphenyl
Oryctolagus cuniculus, Comparative Toxicogenomics Database, MeSH C027309

Interactions in context:
- [3,4,3',4'-tetrachlorobiphenyl co-treated with 3,4,5,3',4'-pentachlorobiphenyl co-treated with 3,4,5,3',4',5'-hexachlorobiphenyl] results in increased expression of CYP1A1 mRNA (PMID 15808785)
- [3,4,3',4'-tetrachlorobiphenyl co-treated with 3,4,5,3',4'-pentachlorobiphenyl co-treated with 3,4,5,3',4',5'-hexachlorobiphenyl] results in increased expression of CYP1B1 mRNA (PMID 15808785)
- [3,4,3',4'-tetrachlorobiphenyl co-treated with 3,4,5,3',4'-pentachlorobiphenyl co-treated with 3,4,5,3',4',5'-hexachlorobiphenyl] results in decreased expression of HIF1A mRNA (PMID 15808785)
- [3,4,3',4'-tetrachlorobiphenyl co-treated with 3,4,5,3',4'-pentachlorobiphenyl co-treated with 3,4,5,3',4',5'-hexachlorobiphenyl] results in increased expression of KDR mRNA (PMID 15808785)
- [3,4,3',4'-tetrachlorobiphenyl co-treated with 3,4,5,3',4'-pentachlorobiphenyl co-treated with 3,4,5,3',4',5'-hexachlorobiphenyl] results in increased expression of PTGS2 mRNA (PMID 15808785)
